nono (ZFIN:ZDB-GENE-030131-713)
GO-CAM causal activity model. Organism: Danio rerio.

Annotated activities:
- nono acts causally upstream of or within otic vesicle development [mutant phenotype: PMID 25533962]
- nono acts causally upstream of or within central nervous system development [mutant phenotype: PMID 25533962]
- nono acts causally upstream of or within somite development [mutant phenotype: PMID 25533962]